MNXR176133: RXN-11680.c

Reaction: (9Z,12Z)-octadecadienoate (MNXM1108069) + a reduced two electron carrier (MNXM36) + O2 (MNXM735438) = (6Z,9Z,12Z)-octadecatrienoate (MNXM3995) + Acceptor (MNXM8975) + 2 H2O (WATER)
Not balanced or not checked.
Compounds:
- (9Z,12Z)-octadecadienoate (MNXM1108069; chebi:30245), C18H31O2, charge -1, SMILES CCCCC/C=C\C/C=C\CCCCCCCC(=O)[O-]
- a reduced two electron carrier (MNXM36; metacycM:Donor-H2), H4*, charge 0, SMILES [H][*]([H])([H])[H]
- O2 (MNXM735438; chebi:15379), O2, charge 0, SMILES O=O
- (6Z,9Z,12Z)-octadecatrienoate (MNXM3995; chebi:32391), C18H29O2, charge -1, SMILES CCCCC/C=C\C/C=C\C/C=C\CCCCC(=O)[O-]
- Acceptor (MNXM8975; keggC:C00028)
- H2O (WATER; mnx:WATER), H2O, charge 0, SMILES [H]O[H]
EC numbers: 1.14.19.-

The same reaction in each source database:
- ModelSEED rxn22047 (RXN-11680.c): O2 + Linoleate + Donor-H2 = 2 H2O + Gamolenic acid + Acceptor
